Candidate Homo sapiens genes, from OCR of the figure and alias matching: TYK2, JAK1, STAT2, STAT1, IRF9

Caption: Type I IFN signaling and viral countermeasures. IFN binds to the receptor IFNAR and triggers a signaling cascade that is summarized in this figure. Viruses has developed strategies to counteract different steps on this signaling cascade. It is marked in red blades the main signaling targets of viruses
Paper: Viral pathogen-induced mechanisms to antagonize mammalian interferon (IFN) signaling pathway. José M. Rojas, et al. Cell Mol Life Sci. 2020 Oct 21 :1-22. PMC7576986, F2
Pathway figure: Type I IFN signaling and viral countermeasures
